Hydrogen sulfide biosynthesis in Aeromonas salmonicida (strain A449)

Class: Sulfur metabolism

Sub-pathway: sulfite from sulfate
Step 1 of 3: Sulfate adenylyltransferase subunit 2, gene cysD (ASA_3523), UniProt A4SRG9, EC 2.7.7.4
  sulfate + ATP + H(+) = adenosine 5'-phosphosulfate + diphosphate [RHEA:18133]
  Evidence for the pathway: by sequence model
Step 1 of 3: Sulfate adenylyltransferase subunit 1, gene cysN (ASA_3522), UniProt A4SRG8, EC 2.7.7.4
  sulfate + ATP + H(+) = adenosine 5'-phosphosulfate + diphosphate [RHEA:18133]
  Evidence for the pathway: by sequence model
Step 2 of 3: Adenylyl-sulfate kinase, gene cysC (ASA_3520), UniProt A4SRG6, EC 2.7.1.25
  adenosine 5'-phosphosulfate + ATP = 3'-phosphoadenylyl sulfate + ADP + H(+) [RHEA:24152]
  Function: Catalyzes the synthesis of activated sulfate.
  Evidence for the pathway: by sequence model
